Ortholog: translation initiation factor 2 subunit 1
KEGG ortholog K03237
Symbol: EIF2S1

Pathways:
* Mitophagy - animal (map04137)
* Autophagy - yeast (map04138)
* Autophagy - animal (map04140)
* Protein processing in endoplasmic reticulum (map04141)
* Integrated stress response (ISR) signaling pathway (map04156)
* Apoptosis (map04210)
* Non-alcoholic fatty liver disease (map04932)
* Alzheimer disease (map05010)
* Parkinson disease (map05012)
* Amyotrophic lateral sclerosis (map05014)
* Prion disease (map05020)
* Pathways of neurodegeneration - multiple diseases (map05022)
* Hepatitis C (map05160)
* Measles (map05162)
* Influenza A (map05164)
* Herpes simplex virus 1 infection (map05168)
* Lipid and atherosclerosis (map05417)

Functional classification:
* KEGG Orthology (KO) > Brite Hierarchies > Protein families: genetic information processing > Translation factors
* KEGG Orthology (KO) > Brite Hierarchies > Protein families: genetic information processing > Membrane trafficking
* Translation factors > Eukaryotic type > Initiation factors > eIF-2
* Membrane trafficking > Autophagy > ER-phagy > ER stress-related proteins

Genes in model organisms:
* Homo sapiens (human): EIF2S1
* Mus musculus (house mouse): Eif2s1
* Drosophila melanogaster (fruit fly): eIF2alpha
* Caenorhabditis elegans (nematode): eif-2alpha
* Saccharomyces cerevisiae (budding yeast): SUI2
* Arabidopsis thaliana (thale cress): AT2G40290, EIF2_ALPHA
* Rattus norvegicus (rat): Eif2s1
* Danio rerio (zebrafish): eif2s1b, eif2s1a
* Schizosaccharomyces pombe (fission yeast): tif211
* Oryza sativa japonica (Japanese rice): 4332538, 4344379

Cross-references:
* COG: COG1093
* GO: 0003743

References:
* Singh CR et al. An eIF5/eIF2 complex antagonizes guanine nucleotide exchange by eIF2B during translation initiation. EMBO J 25:4537-46 (2006) doi:10.1038/sj.emboj.7601339
* Ernst H et al. Cloning and sequencing of complementary DNAs encoding the alpha-subunit of translational initiation factor eIF-2. Characterization of the protein and its messenger RNA. J Biol Chem 262:1206-12 (1987) PMID:2948954
